Cytosine
Organism: Mus musculus

Receptors in cell-cell communication lists:
- Slc29a2 (Equilibrative nucleoside transporter 2): listed by MEBOCOST; metabolite transporter